Text mining of the figure suggests these Homo sapiens genes: CDC42EP3, HYOU1, TXNRD1, MKI67, ITGA3, ELF3, NCAPG, DDX11, AREG, HNRNPA1, MYC, PHF20, POLDIP3, RIOX2, SERINC3, ATG5, NOX5, RELA, PDK4, ITGA5, FLNB, BMF, PVR, PHETA2, FERMT2, HAUS8, INPPL1, ACVRL1, SPIRE1, CSF1, KITLG, SLAIN2, MIA3, TBC1D20, RAN, PLXNB1, KIF13B, ABI2, NEK6, GSTM1, ARFIP2, CHCHD3, CDC42BPA, FIS1, MID1, MARK4

Caption: Multiple signaling networks are regulated by hsa-miR-205-5p based on ingenuity pathway analysis (IPA). (A) Illustration of the top inhibited mechanistic networks (FOXO1, AREG and MYC) based on the identified hsa-miR-205-5p gene targets and IPA analysis. (B) Functional networks illustrating the involvement of the indicated hsa-miR-205-5p gene targets in regulating cell proliferation, cell spreading, and organization of cytoskeleton functional based on IPA analysis.
Paper: MicroRNA Expression Profiling on Paired Primary and Lymph Node Metastatic Breast Cancer Revealed Distinct microRNA Profile Associated With LNM. Ramesh Elango, et al. Front Oncol. 2020;10:756. PMC7248321, F5
Pathway figure: Multiple signaling networks are regulated by hsa-miR-205-5p based on ingenuity pathway analysis (IPA)
